Receptor: PCDHB4
Organism: Homo sapiens
Protein name: Protocadherin beta-4

Ligands in cell-cell communication lists:
- PCDHB4 (Protocadherin beta-4): listed by CellChatDB v2, ConnectomeDB2025; PCDH signalling; cell-cell contact; inferred from the human pair; PMID 35253643, 32694982, 25171406